A lipid-related gene of Macaca mulatta (LIPID MAPS Proteome Database).

GO function: oxidoreductase activity (IEA); zinc ion binding (IEA)
GO component: mitochondrion (IEA)
Domains: Alcohol dehydrogenase superfamily, zinc-type; Alcohol dehydrogenase, C-terminal; GroES (chaperonin 10)-like; NAD(P)-binding domain

Name of this entry: LMP014735, prostaglandin reductase 2 (Macaca mulatta).